Pathway figure: The insulin receptor pathway in individuals with normal insulin receptor sensitivity
Paper: Hypothesis: Nutrient Off-Loading and Ectopic Fat Reduction Reverse Insulin Resistance and Improve Cardiovascular Outcomes in Type 2 Diabetes—A Narrative Review. Joseph A. M. J. L. Janssen, et al. Int J Mol Sci. 2026 Mar;27(5). PMC12984968, F1

Caption: (A) The insulin receptor pathway in individuals with normal insulin receptor sensitivity. Activation of the insulin receptor results in parallel and balanced insulin signaling to the PI3KAkt pathway (metabolic arm) and the Ras-MAPK pathway (mitogenic arm). The metabolic pathway stimulates glucose uptake, glycogen synthesis, protein synthesis and inhibits lipolysis, apoptosis, inflammation and oxidative stress. Consequently, normal insulin receptor sensitivity is associated with normoglycemia and normal triglycerides. The mitogenic pathway stimulate growth, proliferation, and differentiation. In individuals with normal insulin receptor sensitivity insulin promotes a normal glucose metabolism, cell metabolism and a healthy cardiovascular system. (B) The insulin receptor pathway in individuals with insulin receptor resistance. Insulin resistance is characterized by a specific impairment in PI3K-dependent signaling pathway. This results in a decreased activation of the insulin receptor resulting in low glucose uptake, glycogen synthesis, protein synthesis and anti-lipolytic effects. Consequently, insulin resistance may cause hyperglycemia and hypertriglyceridemia. Simultaneously the unaffected mitogenic Ras-MAPK pathway is excessively stimulated and this may (in the long-term) contribute to cardiovascular disease by stimulating vascular smooth muscle cell proliferation, cellular migration and a prothrombotic state and accelerating atherosclerosis (modified from [5]; with permission). Abbreviations: IRS-1, insulin substrate receptor-1; PI3-K, phosphatidylinositol (PI)3-kinase; AKT: Protein Kinase B (PKB); Ras: rat sarcoma; Raf: rapidly accelerated fibrosarcoma; MEK, mitogen activated protein kinase; MAPK, mitogen-activated protein-kinase. X = decreased activation
